Pathway: AMP biosynthesis via salvage pathway
Organism: Buchnera aphidicola subsp. Schizaphis graminum (strain Sg)

Class: Purine metabolism

Sub-pathway: AMP from ADP
Step 1 of 1: Adenylate kinase, gene adk (BUsg_469), UniProt Q8K980, EC 2.7.4.3
  AMP + ATP = 2 ADP [RHEA:12973]
  Location: Cytoplasm
  Evidence for the pathway: by sequence model
